Candidate Homo sapiens genes, from OCR of the figure and alias matching: BDNF, RHEB, MTOR

Caption: NVP would block NMDA receptors in GABA interneurons, thus inducing a disinhibition of glutamate release. Glutamate would evoke a rapid stimulation of AMPA receptors (AMPAR) localized to plasma membrane of pyramidal cells, which would result in a rapid intracellular activation of Ca2+/calmodulin-dependent protein kinase II that would eventually activate mTOR pathway. On the other hand, the direct blockade of NMDA receptor-induced synthesis of nitric oxide (NO) by NVP could also activate mTOR pathway. Downstream mediators of mTOR would be responsible for the induction of protein synthesis, thus increasing the dendritic synthesis of GluA1. Further, the rapid release of BDNF accounted for by the increased intracellular Ca2+ would possibly be responsible for the rapid antidepressant-like action of NVP
Paper: Signaling pathways responsible for the rapid antidepressant-like effects of a GluN2A-preferring NMDA receptor antagonist. Marta Gordillo-Salas, et al. Transl Psychiatry. 2018;8:84. PMC5904130, F5
Pathway figure: Signaling pathways responsible for the rapid antidepressant-like effects of a GluN2A-preferring NMDA receptor antagonist
